Caption: Proposed molecular mechanisms mediating GRPR regulation of brain function. The stimulation of hippocampal memory consolidation by GRPR activation depends on PKC, MAPK, PKA, and PI3K, and is potentiated by activation of the D1R/cAMP/PKA pathway (, , ). GRPR activation at the postsynaptic membrane is coupled to Gq protein activity and increases in [Ca2+], leading to stimulation of the PLC/PKC and ERK/MAPK pathways. D1R is coupled to the Gs protein and adenylyl cyclase (AC) activation. The D1R-induced cAMP signal might be potentiated by [Ca2+]-induced stimulation of [Ca2+]-responsive types of AC (; ; , ), providing a possible mechanism for the requirement of cAMP/PKA signaling for GRPR influences on memory. Modified from , , with permission.
Paper: Gastrin-releasing peptide receptors in the central nervous system: role in brain function and as a drug target. Rafael Roesler, et al. Front Endocrinol (Lausanne). 2012;3:159. PMC3523293, FIGURE 1
Pathway figure: Proposed molecular mechanisms mediating GRPR regulation of brain function
